TBC1D7: innate immunity interactions
Curated in InnateDB. Organism: Homo sapiens.

APP physically associates with TBC1D7 (physical association). protein array, PMID 21832049